Characterization of central metabolic model in developing L
Integrated analysis of 454 and Illumina transcriptomic sequencing characterizes carbon flux and energy source for fatty acid synthesis in developing Lindera glauca fruits for woody biodiesel. Zixin Lin, et al. Biotechnol Biofuels. 2017;10:134. PMC5445305, Fig. 7

Characterization of central metabolic model in developing L. glauca fruits for the regulation of carbon partitioning and energy supply for oil synthesis. The identified metabolic routes of carbon flux allocation and energy provision for FA synthesis are based on the transcriptome data from Illumina and 454 sequencing, and temporal transcript pattern analysis by qRT-PCR. Purple arrows indicate carbon flux drains into oil synthesis, brown arrows represent the transports of metabolite and energy across intracellular membrane by specific transporters, and green curved arrows represent all reactions for generation and consumption of energy in FA biosynthetic pathway, oxidative pentose phosphate pathway (OPPP), glycolysis, and tricarboxylic acid (TCA) cycle. All transporters and enzymes involved in carbon flux allocation and energy provision for FA synthesis are shown in red. Abbreviations for the enzymes, metabolites, and transporters are as follows: AAC ATP/ADP carrier, ACC acetyl-CoA carboxylase, ACLB ATP-citrate lyase subunit B, ACO aconitate hydratase, ADNT adenine nucleotide carrier, CS citrate synthase, DGAT diacylglycerol (DAG) acyltransferase, DIC dicarboxylate carrier, DTC dicarboxylate/tricarboxylate carrier, EAR enoyl-ACP reductase, ENO enolase, ER endoplasmic reticulum, FA fatty acid, FAD FA desaturase, FATA fatty acyl-ACP thioesterase A, FATB fatty acyl-ACP thioesterase B, FBA fructose-bisphosphate (F1,6P) aldolase, FK fructokinase, FUM fumarase, G6PDH glucose-6-phosphate (G6P) dehydrogenase, GAPA/C glyceraldehyde 3-phosphate (GAP) dehydrogenase subunit A/C, GLT glycolipid transporter, GPAT G3P acyltransferase, GPI G6P isomerase, GPT G6P transporter, HXK hexokinase, IDH isocitrate dehydrogenase, INV invertase, KAR ketoacyl-ACP reductase, LACS long-chain acyl-CoA synthase, LPAAT lysoPA acyltransferases, LPCAT lysoPC acyltransferases, LSC succinyl-CoA synthetase, MDH malate (Mal) dehydrogenase, ME malic enzyme, NTT nucleoside triphosphate (NTP) transporter, OGDHC 2-oxoglutarate dehydrogenase, 6PGDH 6-phosphogluconate (6PG) dehydrogenase, PA phosphatidic acid, PAP PA phosphohydrolases, PC phosphatidylcholine, PDAT DAG acyltransferase, PDC pyruvate (PYR) dehydrogenase complex, PEPC phosphoenolpyruvate (PEP) carboxylase, PFK ATP-dependent phosphofructokinase, PFP pyrophosphate phosphofructokinase, PGK phosphoglycerate kinase, PGLS 6-phosphogluconolactonase, PGM phosphoglycerate mutase, PHT phosphate (Pi) transporter, PK PYR kinase, PPT PEP transporter, PRK phosphoribulokinase, RBCS ribulose-1,5-bisphosphate carboxylase/oxygenase (Rubisco) small subunit, RPE ribulose-5-phosphate (Ru5P) epimerase, RPI ribose 5-phosphate isomerase, SDH succinate dehydrogenase, SUC sucrose transporter, SUS sucrose synthase, TA transaldolase, TAG triacylglycerol, TK transketolase, TPI triose phosphate isomerase, TPT triose phosphate transporters, UGP UDP-glucose (UDPG) pyrophosphorylase

Text mining of the figure suggests these Homo sapiens genes: INVS, PGLS, GAPDH, GPI, GIP, RPE, ENO3, PDC, PEPC, MAL, PC, LPA
